MNXR173135: propanoyl-CoA:glyoxylate C-propanoyltransferase (thioester-hydrolysing, 2-carboxyethyl-forming)

Reaction: propanoyl-CoA (MNXM1364266) + glyoxylate (MNXM69) + H2O (WATER) = H(+) (MNXM1) + CoA (MNXM727276) + (S)-2-hydroxyglutarate (MNXM733231)
Mass and charge balanced.
EC numbers: 2.3.3.11 (2-hydroxyglutarate synthase)

The same reaction in each source database:
- ModelSEED rxn15093 (propanoyl-CoA:glyoxylate C-propanoyltransferase (thioester-hydrolysing, 2-carboxyethyl-forming); 2-hydroxyglutarate glyoxylate-lyase (CoA-propanoylating); R00932): CoA + H+ + (S)-2-Hydroxyglutarate = H2O + Glyoxalate + Propionyl-CoA
